A compound

[Properties]
  Formula: C13H20O2
  Exact mass: 208.1463
  Mol weight: 208.30

Name of this compound: 4-Heptyloxyphenol
KEGG compound C14236
Also called: p-n-Heptyloxyphenol

[Cross-references]
  CAS: 13037-86-0
  PubChem: 7847046
  ChEBI: 34406
  NIKKAJI: J27.312K
